GO:0009915 (purine catabolism) human
GO-CAM causal activity model. Organism: Homo sapiens.
Gene products: PNP, XDH

Activities:
1. hypoxanthine dehydrogenase activity, enabled by XDH [direct assay: PMID 6423323]
   part of: AMP catabolic process (occurs in cytosol) [PMID 6423323]
   provides input for step 2 (XDH xanthine dehydrogenase complex) [direct assay: PMID 6423323]
2. xanthine dehydrogenase complex, enabled by XDH [direct assay: PMID 6423323]
3. hypoxanthine oxidase activity, enabled by XDH [direct assay: PMID 6423323]
   part of: AMP catabolic process (occurs in cytosol) [PMID 6423323]
   provides input for step 4 (XDH xanthine oxidase activity) [direct assay: PMID 6423323]
4. xanthine oxidase activity, enabled by XDH [direct assay: PMID 6423323]
5. purine-nucleoside phosphorylase activity, enabled by PNP [mutant phenotype: PMID 3103087]
   part of: dGMP catabolic process [PMID 3103087]